Curated chemical-gene interactions, Comparative Toxicogenomics Database
Organism: Gallus gallus

The compound results in decreased expression of mRNA:
- CCND1, EPAS1, FGF2, KDR, VEGFA (PMID 26177723)

The compound results in increased expression of mRNA:
- CDKN1A (PMID 26177723)

The compound results in increased degradation of protein:
- LYZ (PMID 11322927)

Interactions in context:
- 6-hydroxy-2,5,7,8-tetramethylchroman-2-carboxylic acid inhibits the reaction [the compound results in increased degradation of LYZ protein] (PMID 11322927)
- Chlorogenic Acid inhibits the reaction [the compound results in increased degradation of LYZ protein] (PMID 11322927)
- Quercetin inhibits the reaction [the compound results in increased degradation of LYZ protein] (PMID 11322927)

Effects on cell and tissue processes:
- the compound results in decreased angiogenesis, in Chick Embryo, Yolk Sac (PMID 26177723)
- the compound results in increased apoptotic process, in Chick Embryo, Yolk Sac, Blood Vessels (PMID 26177723)
- the compound results in decreased cell population proliferation, in Chick Embryo, Yolk Sac, Blood Vessels (PMID 26177723)
- the compound results in decreased vasculogenesis, in Embryo, Nonmammalian (PMID 28789864)
- Ascorbic Acid inhibits the reaction [the compound results in decreased vasculogenesis], in Embryo, Nonmammalian (PMID 28789864)

Compound: 2,2'-azobis(2-amidinopropane) (MeSH C046728)
